benoxaprofen
organism not stated, Comparative Toxicogenomics Database, MeSH C011677

Benoxaprofen results in decreased activity of protein:
- ALOX5 (PMID 6131964)
